arachidonyl dopamine
Mus musculus, Comparative Toxicogenomics Database, MeSH C474941

Interactions in context:
- arachidonyl dopamine promotes the reaction [lipopolysaccharide, Escherichia coli O111 B4 results in increased expression of IL10 protein] (PMID 32385136)
- arachidonyl dopamine inhibits the reaction [lipopolysaccharide, Escherichia coli O111 B4 results in increased expression of IL6 protein] (PMID 32385136)
